mkxa (ZFIN:ZDB-GENE-080513-1)
GO-CAM causal activity model. Organism: Danio rerio.

Annotated activities:
- mkxa has DNA binding [PMID 24814716]
- mkxa acts causally upstream of or within myoblast differentiation [PMID 24814716]
- mkxa acts causally upstream of or within embryonic viscerocranium morphogenesis [PMID 20014404]
- mkxa acts causally upstream of or within negative regulation of DNA-templated transcription [PMID 24814716]